Hspb8
Organism: Mus musculus
Protein name: Heat shock protein beta-8

Ligands in cell-cell communication lists:
Tlr4 (Toll-like receptor 4): listed by Ding 2016